# subtilosin-A
KEGG ortholog K27611
Symbol: sboA

[Functional classification]
* KEGG Orthology (KO) > Brite Hierarchies > Protein families: signaling and cellular processes > Transporters
* Transporters > Other transporters > Pores ion channels

[Genes in model organisms]
* Bacillus subtilis subsp. subtilis 168: sboA

[Cross-references]
* TC: 1.C.84.1

[References]
* Thennarasu S et al. Membrane permeabilization, orientation, and antimicrobial mechanism of subtilosin A. Chem Phys Lipids 137:38-51 (2005) doi:10.1016/j.chemphyslip.2005.06.003
* Stein T et al. Subtilosin production by two Bacillus subtilis subspecies and variance of the sbo-alb cluster. Appl Environ Microbiol 70:2349-53 (2004) doi:10.1128/AEM.70.4.2349-2353.2004
